Tetrahydrofolate interconversion in Methanosarcina barkeri (strain Fusaro / DSM 804)

Class: One-carbon metabolism

Member: Bifunctional protein FolD, gene folD (Mbar_A2315), UniProt Q46A53, EC 1.5.1.5, 3.5.4.9
  (6R)-5,10-methylene-5,6,7,8-tetrahydrofolate + NADP(+) = (6R)-5,10-methenyltetrahydrofolate + NADPH [RHEA:22812]
  (6R)-5,10-methenyltetrahydrofolate + H2O = (6R)-10-formyltetrahydrofolate + H(+) [RHEA:23700]
  Evidence for the pathway: by sequence model
Member: Serine hydroxymethyltransferase, gene glyA (Mbar_A2316), UniProt Q46A52, EC 2.1.2.1
  (6R)-5,10-methylene-5,6,7,8-tetrahydrofolate + glycine + H2O = (6S)-5,6,7,8-tetrahydrofolate + L-serine [RHEA:15481] PMID:15349715
  Cofactors: pyridoxal 5'-phosphate
  Location: Cytoplasm
  Evidence for the pathway: by sequence model
